Pathway: glycolysis
Organism: Listeria innocua serovar 6a (strain ATCC BAA-680 / CLIP 11262)

Class: Carbohydrate degradation

Sub-pathway: D-glyceraldehyde 3-phosphate and glycerone phosphate from D-glucose
Step 2 of 4: Glucose-6-phosphate isomerase, gene pgi (lin2466), UniProt Q928R6, EC 5.3.1.9
  alpha-D-glucose 6-phosphate = beta-D-fructose 6-phosphate [RHEA:11816]
  Location: Cytoplasm
  Function: Catalyzes the reversible isomerization of glucose-6-phosphate to fructose-6-phosphate.
  Evidence for the pathway: by sequence model
Step 3 of 4: ATP-dependent 6-phosphofructokinase, gene pfkA (lin1606), UniProt Q92BE4, EC 2.7.1.11
  beta-D-fructose 6-phosphate + ATP = beta-D-fructose 1,6-bisphosphate + ADP + H(+) [RHEA:16109]
  Cofactors: Mg(2+)
  Regulation: Allosterically activated by ADP and other diphosphonucleosides, and allosterically inhibited by phosphoenolpyruvate.
  Location: Cytoplasm
  Evidence for the pathway: by sequence model

Sub-pathway: D-glyceraldehyde 3-phosphate from glycerone phosphate
Step 1 of 1: Triosephosphate isomerase 1, gene tpiA1 (lin2551), UniProt Q928I1, EC 5.3.1.1
  D-glyceraldehyde 3-phosphate = dihydroxyacetone phosphate [RHEA:18585]
  Location: Cytoplasm
  Evidence for the pathway: by sequence model

Sub-pathway: pyruvate from D-glyceraldehyde 3-phosphate
Step 2 of 5: Phosphoglycerate kinase, gene pgk (lin2552), UniProt Q928I0, EC 2.7.2.3
  (2R)-3-phosphoglycerate + ATP = (2R)-3-phospho-glyceroyl phosphate + ADP [RHEA:14801]
  Location: Cytoplasm
  Evidence for the pathway: by sequence model
Step 3 of 5: 2,3-bisphosphoglycerate-dependent phosphoglycerate mutase, gene gpmA (lin2308), UniProt Q929G8, EC 5.4.2.11
  (2R)-2-phosphoglycerate = (2R)-3-phosphoglycerate [RHEA:15901]
  Function: Catalyzes the interconversion of 2-phosphoglycerate and 3-phosphoglycerate.
  Evidence for the pathway: by sequence model
Step 3 of 5: 2,3-bisphosphoglycerate-independent phosphoglycerate mutase, gene gpmI (lin2550), UniProt Q928I2, EC 5.4.2.12
  (2R)-2-phosphoglycerate = (2R)-3-phosphoglycerate [RHEA:15901]
  Cofactors: Mn(2+)
  Function: Catalyzes the interconversion of 2-phosphoglycerate and 3-phosphoglycerate.
  Evidence for the pathway: by sequence model
Step 4 of 5: Enolase, gene eno (lin2549), UniProt P64075, EC 4.2.1.11
  (2R)-2-phosphoglycerate = phosphoenolpyruvate + H2O [RHEA:10164]
  Cofactors: Mg(2+)
  Location: Cytoplasm. Secreted. Cell surface
  Evidence for the pathway: by sequence model
